ZNF546
Organism: Homo sapiens
Identifier: Q86UE3
Protein name: Zinc finger protein 546

Regulation collected from pathway and interaction resources:
- AR (Androgen receptor) regulates transcription of ZNF546 [HTRIdb; PMID 20610535]
- Transcription factors without a cited paper, each regulates transcription of ZNF546: STAT1 [HOCOMOCO, KEGG, PAZAR, DoRothEA confidence A]

Intercellular roles and location: intracellular